cyp2k6 (ZFIN:ZDB-GENE-040426-1571)
Organism: Danio rerio
Type: Gene Ontology causal activity model

Annotated activities:
- cyp2k6 acts causally upstream of or within aflatoxin metabolic process [PMID 15907766]